FBP1: pathway-derived functional interactions
Reactome functional interaction network. Organism: Homo sapiens.

FBP1 is acted on by [expression control] NFKB1, USF1, USF2.